Glycolysis / Gluconeogenesis in Escherichia coli str. K-12 substr. MG1655
Subsystem of iAF1260b, a genome-scale metabolic model of Escherichia coli str. K-12 substr. MG1655. It holds 22 reactions and 32 genes.
The model file names no subsystems; reactions are grouped by the subsystem or pathway that their identifiers have in BiGG, VMH, KEGG or MetaCyc, so a group may be only a fragment of its pathway.

- D-Glycerate 2-phosphate <=> H2O + Phosphoenolpyruvate in the cytosol. Enolase (EC 4.2.1.11), encoded by eno.
- ADP + H+ + Phosphoenolpyruvate => ATP + Pyruvate in the cytosol. Pyruvate kinase (EC 2.7.1.40), encoded by pykA or pykF.
- CoA + NAD+ + Pyruvate => Acetyl-CoA + CO2 + NADH in the cytosol. Pyruvate dehydrogenase (EC 1.8.1.4, 1.2.1.51, 1.2.4.1, 2.3.1.12), encoded by aceE and aceF and lpd.
- ATP + H2O + Pyruvate => AMP + 2 H+ + Phosphoenolpyruvate + Phosphate in the cytosol. Phosphoenolpyruvate synthase (EC 2.7.9.2), encoded by ppsA.
- D-Glucose 1-phosphate + H2O => D-Glucose + Phosphate in the periplasm. Glucose-1-phosphatase (EC 3.1.3.10), encoded by agp.
- D-Glycerate 2-phosphate <=> 3-Phospho-D-glycerate in the cytosol. Phosphoglycerate mutase (EC 5.4.2.1, 5.4.2.11, 5.4.2.12), encoded by gpmM or ytjC or gpmA.
- 3-Phospho-D-glycerate + ATP <=> 3-Phospho-D-glyceroyl phosphate + ADP in the cytosol. Phosphoglycerate kinase (EC 2.7.2.3), encoded by pgk.
- Glyceraldehyde 3-phosphate + NAD+ + Phosphate <=> 3-Phospho-D-glyceroyl phosphate + H+ + NADH in the cytosol. Glyceraldehyde-3-phosphate dehydrogenase (EC 1.2.1.12, 1.2.1.59), encoded by gapA.
- D-Fructose 1,6-bisphosphate <=> Dihydroxyacetone phosphate + Glyceraldehyde 3-phosphate in the cytosol. Fructose-bisphosphate aldolase (EC 4.1.2.13), encoded by ydjI or fbaB or fbaA.
- Dihydroxyacetone phosphate <=> Glyceraldehyde 3-phosphate in the cytosol. Triose-phosphate isomerase (EC 5.3.1.1), encoded by tpiA.
- D-Fructose 6-phosphate <=> Dihydroxyacetone + Glyceraldehyde 3-phosphate in the cytosol. Fructose 6-phosphate aldolase (EC 4.1.2), encoded by fsaA or fsaB.
- D-Fructose 1,6-bisphosphate + H2O => D-Fructose 6-phosphate + Phosphate in the cytosol. Fructose-bisphosphatase (EC 3.1.3.11), encoded by glpX or fbp.
- ATP + D-Fructose 6-phosphate => ADP + D-Fructose 1,6-bisphosphate + H+ in the cytosol. Phosphofructokinase (EC 2.7.1.11), encoded by pfkA or pfkB.
- D-Glucose 6-phosphate <=> D-Fructose 6-phosphate in the cytosol. Glucose-6-phosphate isomerase (EC 5.3.1.9), encoded by pgi.
- D-Glucose 6-phosphate + H2O => D-Glucose + Phosphate in the cytosol. Glucose-6-phosphate phosphatase (EC 3.1.3.9, 3.1.3.58), encoded by ybiV.
- ATP + D-Glucose => ADP + D-Glucose 6-phosphate + H+ in the cytosol. Hexokinase (D-glucose:ATP) (EC 2.7.1.1, 2.7.1.2), encoded by glk.
- Branching glycogen => Glycogen in the cytosol. Glycogen debranching enzyme (bglycogen -> glycogen) (EC 2.4.1.18), encoded by glgX.
- Glycogen => Branching glycogen in the cytosol. 1,4-alpha-glucan branching enzyme (glycogen -> bglycogen) (EC 2.4.1.18), encoded by glgB.
- Branching glycogen + Phosphate => D-Glucose 1-phosphate in the cytosol. Glycogen phosphorylase (EC 2.4.1.1), encoded by glgP or malP.
- ATP + D-Glucose 1-phosphate + H+ => ADPglucose + Diphosphate in the cytosol. Glucose-1-phosphate adenylyltransferase (EC 2.7.7.27), encoded by glgC.
- ADPglucose => ADP + Glycogen + H+ in the cytosol. Glycogen synthase (ADPGlc) (EC 2.4.1.21), encoded by glgA.
- Glycogen + Phosphate => D-Glucose 1-phosphate in the cytosol. Glycogen phosphorylase, encoded by malP or glgP.

Genes: eno, ydjI, fbaB, fbaA, glpX, fbp, fsaA, fsaB, ybiV, agp, gapA, glgX, glgC, glgB, malP, glgP, glgA, glk, pfkA, pfkB, aceE, aceF, lpd, pgi, pgk, gpmM, ytjC, gpmA, ppsA, pykA, pykF, tpiA